Tetrahydrofolate interconversion in Halorhodospira halophila (strain DSM 244 / SL1) (Ectothiorhodospira halophila (strain DSM 244 / SL1))

Class: One-carbon metabolism

Member: Bifunctional protein FolD, gene folD (Hhal_0610), UniProt A1WUN4, EC 1.5.1.5, 3.5.4.9
  (6R)-5,10-methylene-5,6,7,8-tetrahydrofolate + NADP(+) = (6R)-5,10-methenyltetrahydrofolate + NADPH [RHEA:22812]
  (6R)-5,10-methenyltetrahydrofolate + H2O = (6R)-10-formyltetrahydrofolate + H(+) [RHEA:23700]
  Function: Catalyzes the oxidation of 5,10-methylenetetrahydrofolate to 5,10-methenyltetrahydrofolate and then the hydrolysis of 5,10-methenyltetrahydrofolate to 10-formyltetrahydrofolate.
  Evidence for the pathway: by sequence model
Member: Serine hydroxymethyltransferase, gene glyA (Hhal_0902), UniProt A1WVG6, EC 2.1.2.1
  (6R)-5,10-methylene-5,6,7,8-tetrahydrofolate + glycine + H2O = (6S)-5,6,7,8-tetrahydrofolate + L-serine [RHEA:15481]
  Cofactors: pyridoxal 5'-phosphate
  Location: Cytoplasm
  Evidence for the pathway: by sequence model
